Serotonin
Ovis aries, Comparative Toxicogenomics Database, MeSH D012701

Interactions in context:
- AANAT protein binds to and results in increased acylation of Serotonin (PMID 15644438)
